branched-chain beta-ketoacyl-[acyl-carrier-protein] synthase
Rhea reaction RHEA:42268

Enzyme classification: EC 2.3.1.300, branched-chain beta-ketoacyl-[acyl-carrier-protein] synthase
Equation: 2-methylpropanoyl-CoA + malonyl-[ACP] + H(+) = 4-methyl-3-oxopentanoyl-[ACP] + CO2 + CoA
Left side:
- 2-methylpropanoyl-CoA [isobutyryl-CoA(4−)]: CHEBI:57338; formula C25H38N7O17P3S, charge -4; SMILES CC(C)C(=O)SCCNC(=O)CCNC(=O)[C@H](O)C(C)(C)COP(=O)([O-])OP(=O)([O-])OC[C@H]1O[C@@H](n2cnc3c(N)ncnc32)[C@H](O)[C@@H]1OP(=O)([O-])[O-]
- malonyl-[ACP]: GENERIC:9623; reactive part O-(S-malonylpantetheine-4'-phosphoryl)-L-serine residue (CHEBI:78449)
- H(+) [hydron]: CHEBI:15378; formula H, charge 1; SMILES [H+]
Right side:
- 4-methyl-3-oxopentanoyl-[ACP]: GENERIC:9940; reactive part O-(S-3-oxo-4-methyl-pentanoylpantetheine-4'-phosphoryl)-L-serine residue (CHEBI:78820)
- CO2 [carbon dioxide]: CHEBI:16526; formula CO2, charge 0; SMILES O=C=O
- CoA [coenzyme A(4−)]: CHEBI:57287; formula C21H32N7O16P3S, charge -4; SMILES CC(C)(COP(=O)([O-])OP(=O)([O-])OC[C@H]1O[C@@H](n2cnc3c(N)ncnc32)[C@H](O)[C@@H]1OP(=O)([O-])[O-])[C@@H](O)C(=O)NCCC(=O)NCCS
Reaction SMILES (left to right): CC(C)C(=O)SCCNC(=O)CCNC(=O)[C@H](O)C(C)(C)COP(=O)([O-])OP(=O)([O-])OC[C@H]1O[C@@H](N2C=NC3=C2N=CN=C3N)[C@H](O)[C@@H]1OP(=O)([O-])[O-].*N[C@@H](COP(=O)([O-])OCC(C)(C)[C@@H](O)C(=O)NCCC(=O)NCCSC(=O)CC(=O)[O-])C(*)=O.[H+]>>*N[C@@H](COP(=O)([O-])OCC(C)(C)[C@@H](O)C(=O)NCCC(=O)NCCSC(=O)CC(=O)C(C)C)C(*)=O.O=C=O.CC(C)(COP(=O)([O-])OP(=O)([O-])OC[C@H]1O[C@@H](N2C=NC3=C2N=CN=C3N)[C@H](O)[C@@H]1OP(=O)([O-])[O-])[C@@H](O)C(=O)NCCC(=O)NCCS
Status: approved, chemically balanced.
Gene Ontology function: GO:0004315 3-oxoacyl-[acyl-carrier-protein] synthase activity
Cross-references: MetaCyc RXN-21611
Specific form of: a fatty acyl-[ACP] + malonyl-[ACP] + H(+) = a 3-oxoacyl-[ACP] + holo-[ACP] + CO2 (RHEA:22836)

Enzymes curated in Swiss-Prot (10 proteins, 8 organisms):
- Bacillus subtilis (strain 168): fabHB, Beta-ketoacyl-[acyl-carrier-protein] synthase III 2 (O07600; physiological direction left-to-right; experimental; PMID:10629181); fabHA, Beta-ketoacyl-[acyl-carrier-protein] synthase III 1 (O34746; physiological direction left-to-right; experimental; PMID:10629181)
- Cutibacterium acnes (Propionibacterium acnes): fabH, Beta-ketoacyl-[acyl-carrier-protein] synthase III (P0DW99; physiological direction left-to-right; experimental; PMID:30587339)
- Listeria monocytogenes serotype 1/2a (strain 10403S): fabH, Beta-ketoacyl-[acyl-carrier-protein] synthase III (C0LNR0; physiological direction left-to-right; experimental; PMID:19863661)
- Streptococcus pneumoniae serotype 4 (strain ATCC BAA-334 / TIGR4): fabH, Beta-ketoacyl-[acyl-carrier-protein] synthase III (P0A3C5; physiological direction left-to-right; experimental; PMID:11375394)
- Streptomyces coelicolor (strain ATCC BAA-471 / A3(2) / M145): fabH1, Beta-ketoacyl-[acyl-carrier-protein] synthase III 1 (P72392; physiological direction left-to-right; experimental; PMID:22136753); fabH2, Beta-ketoacyl-[acyl-carrier-protein] synthase III 2 (Q9ZBV4; experimental; PMID:39913464)
- Streptomyces glaucescens: fabH, Beta-ketoacyl-[acyl-carrier-protein] synthase III (Q54206; physiological direction left-to-right; experimental; PMID:9721286)
- Streptomyces lividans: fabH, Beta-ketoacyl-[acyl-carrier-protein] synthase III (Q9F6D4; physiological direction left-to-right; experimental; PMID:11732905)
- Xanthomonas campestris pv. campestris (strain 8004): fabH, Beta-ketoacyl-[acyl-carrier-protein] synthase III (Q4URQ0; physiological direction left-to-right; experimental; PMID:27595587)

Literature: PMID:27595587, PMID:10629181, PMID:19863661, PMID:11375394
